SDZ 51641
Rattus norvegicus, Comparative Toxicogenomics Database, MeSH C066198

SDZ 51641 results in increased expression of mRNA:
- Acox1, Clu, Cox4i1, Ctsl, Mt1a, Rpl13a, Rpl6, Rps9, Tat, Tp53 (PMID 19234235)

SDZ 51641 results in decreased expression of mRNA:
- Kng2, Slc10a1 (PMID 19234235)
